Left side:
- N,1-diacyl-sn-glycero-3-phosphoethanolamine [N-acyllysophosphatidylethanolamine(1−)]: CHEBI:85216; formula C7H11NO8PR2, charge -1; SMILES *C(=O)NCCOP(=O)([O-])OC[C@H](O)COC([1*])=O
- H2O [water]: CHEBI:15377; formula H2O, charge 0; SMILES O
Right side:
- N-acyl-sn-glycero-3-phosphoethanolamine [N-acyl-sn-glycero-3-phosphoethanolamine(1−)]: CHEBI:85225; formula C6H12NO7PR, charge -1; SMILES *C(=O)NCCOP(=O)([O-])OC[C@H](O)CO
- a fatty acid [fatty acid anion]: CHEBI:28868; formula CO2R, charge -1; SMILES *C(=O)[O-]
- H(+) [hydron]: CHEBI:15378; formula H, charge 1; SMILES [H+]
Reaction SMILES (left to right): *C(=O)NCCOP(=O)([O-])OC[C@H](O)COC([1*])=O.[H]O[H]>>*C(=O)NCCOP(=O)([O-])OC[C@H](O)CO.*C(=O)[O-].[H+]
Status: approved, chemically balanced.

Enzymes curated in Swiss-Prot (3 proteins, 3 organisms):
- Mus musculus (Mouse): Abhd4, (Lyso)-N-acylphosphatidylethanolamine lipase (Q8VD66; physiological direction left-to-right; experimental; PMID:16818490)
- Bos taurus (Bovine): ABHD4, (Lyso)-N-acylphosphatidylethanolamine lipase (Q5EA59; physiological direction left-to-right; by similarity)
- Homo sapiens (Human): ABHD4, (Lyso)-N-acylphosphatidylethanolamine lipase (Q8TB40; physiological direction left-to-right; by similarity)

Literature: PMID:16818490

These participants make up RHEA:45420: N,1-diacyl-sn-glycero-3-phosphoethanolamine + H2O = N-acyl-sn-glycero-3-phosphoethanolamine + a fatty acid + H(+)
General form of 5 reaction(s):
- N-hexadecanoyl-1-(9Z-octadecenoyl)-sn-glycero-3-phosphoethanolamine + H2O = N-hexadecanoyl-sn-glycero-3-phosphoethanolamine + (9Z)-octadecenoate + H(+) (RHEA:45384)
- N-octadecanoyl-1-(9Z-octadecenoyl)-sn-glycero-3-phosphoethanolamine + H2O = N-octadecanoyl-sn-glycero-3-phospho-ethanolamine + (9Z)-octadecenoate + H(+) (RHEA:45388)
- N-eicosanoyl-1-(9Z-octadecenoyl)-sn-glycero-3-phosphoethanolamine + H2O = N-eicosanoyl-sn-glycero-3-phosphoethanolamine + (9Z)-octadecenoate + H(+) (RHEA:45392)
- N,1-di-(9Z-octadecenoyl)-sn-glycero-3-phosphoethanolamine + H2O = N-(9Z-octadecenoyl)-sn-glycero-3-phosphoethanolamine + (9Z)-octadecenoate + H(+) (RHEA:45396)
- N-(5Z,8Z,11Z,14Z-eicosatetraenoyl)-1-(9Z-octadecenoyl)-sn-glycero-3-phosphoethanolamine + H2O = N-(5Z,8Z,11Z,14Z-eicosatetraenoyl)-sn-glycero-3-phosphoethanolamine + (9Z)-octadecenoate + H(+) (RHEA:45400)
